MIR200B (microRNA 200b)
Signalling relations curated in SPIKE. Organism: Homo sapiens.

Member of: mir-8 (family)
Downstream: MIR200B inhibits (-) ERBIN. Luciferase activity assay [Hyun 2009, PMID 20005803]
Downstream: MIR200B inhibits (-) ERRFI1. Luciferase activity assay [Adam 2009, PMID 19671845]
Downstream: MIR200B inhibits (-) ELMO2. Luciferase activity assay [Hyun 2009, PMID 20005803]
Downstream: MIR200B inhibits (-) WDR37. Luciferase activity assay [Hyun 2009, PMID 20005803]
Downstream: MIR200B inhibits (-) WASF3. quantitative RT-PCR [Sossey-Alaoui 2009, PMID 19801681]
Downstream: MIR200B inhibits (-) ZFPM2. Luciferase activity assay [Hyun 2009, PMID 20005803]
Downstream: MIR200B inhibits (-) KLHL20. Luciferase activity assay [Hyun 2009, PMID 20005803]
Downstream: MIR200B inhibits (-) BAP1. Luciferase activity assay [Hyun 2009, PMID 20005803]
Downstream: MIR200B inhibits (-) PTPRD. Luciferase activity assay [Hyun 2009, PMID 20005803]
Downstream: MIR200B inhibits (-) ZEB1. activity assay [Gregory 2008, PMID 18376396]
Downstream: MIR200B inhibits (-) ZEB2. activity assay [Gregory 2008, PMID 18376396] [Kent 2009, PMID 20037478]
Downstream: MIR200B inhibits (-) RERE. activity assay [Karres 2007, PMID 17923093]